# Cefpodoxime
KEGG compound C08114

## Properties
* Formula: C15H17N5O6S2
* Exact mass: 427.0620
* Mol weight: 427.46

## Classification
* Prodrugs [br08324.html]

## Comment
* Same as: D07650

## Cross-references
* CAS: 80210-62-4
* PubChem: 10314
* ChEBI: 3504
* J-GLOBAL: J126.228I
